sult1st2 (ZFIN:ZDB-GENE-030804-27)
Organism: Danio rerio
Type: Gene Ontology causal activity model

Annotated activities:
- sult1st2 has estrone sulfotransferase activity [direct assay: PMID 14726148]
- sult1st2 acts causally upstream of or within estrogen metabolic process [direct assay: PMID 14726148]
- sult1st2 acts causally upstream of or within xenobiotic metabolic process [direct assay: PMID 12755695]